# GPLD1 (glycosylphosphatidylinositol specific phospholipase D1)

Organism: Bos taurus
Source: PhosphoSitePlus regulatory sites

Modified sites with a known effect (1):
- T309 phosphorylation: NGFHKNVtAALTKNI | function: enzymatic activity, inhibited | PMID 10384965

Protein type: EC 3.1.4.50; Glycan Metabolism - glycosylphosphatidylinositol (GPI)-anchor biosynthesis; Phospholipase; Secreted; Secreted, signal peptide
UniProt: P80109
